# Fc Epsilon Receptor I Signaling in Mast Cells (SMP0000358, PW000453)

Organism: Homo sapiens
Category: Protein Pathway / Immunological; Cytokine Signaling; Kinase Signaling; Cellular Response

## Description
Fc epsilon receptor 1 (Fc epsilon RI) is a high-affinity receptor for the Fc region of immunoglobulin E (IgE), an antibody isotope involved in allergies. The antigens of allergens bind to IgE antibodies, which then interact with Fc epsilon RIs on the surface of mast cells. This activates the mast cells and results in degranulation, a process by which preformed granules containing histamine, proteoglycans, and serine proteases, are released. Activated mast cells also synthesize and secrete lipid-derived mediators (such as prostaglandins, leukotrienes, and platelet-activating factor) and cytokines (notably tumor necrosis factor-alpha, interleukin-4, and interleukin-5). The release of these compounds results in the inflammatory response.

## Proteins
Dual specificity mitogen-activated protein kinase kinase 7 (MAP2K7, O14733); GTPase KRas (KRAS, P01116); GTPase NRas (NRAS, P01111); Tyrosine-protein kinase BTK (BTK, Q06187); Protein kinase C alpha type (PRKCA, P17252); [Pyruvate dehydrogenase [lipoamide]] kinase isozyme 1, mitochondrial (PDK1, Q15118); Ras-related C3 botulinum toxin substrate 1 (RAC1, P63000); Tyrosine-protein kinase Fyn (FYN, P06241); Mitogen-activated protein kinase 1 (MAPK1, P28482); Tyrosine-protein kinase SYK (SYK, P43405); Growth factor receptor-bound protein 2 (GRB2, P62993); Dual specificity mitogen-activated protein kinase kinase 2 (MAP2K2, P36507); 1-phosphatidylinositol 4,5-bisphosphate phosphodiesterase gamma-1 (PLCG1, P19174); Son of sevenless homolog 1 (SOS1, Q07889); GTPase HRas (HRAS, P01112); Interleukin-5 (IL5, P05113); Dual specificity mitogen-activated protein kinase kinase 4 (MAP2K4, P45985); Phosphatidylinositol 3,4,5-trisphosphate 5-phosphatase 1 (INPP5D, Q92835); Phosphatidylinositol-4,5-bisphosphate 3-kinase catalytic subunit alpha isoform (PIK3CA, P42336); RAC-alpha serine/threonine-protein kinase (AKT1, P31749); High affinity immunoglobulin epsilon receptor subunit alpha (FCER1A, P12319); Phosphatidylinositol 3-kinase regulatory subunit alpha (PIK3R1, P27986); Dual specificity mitogen-activated protein kinase kinase 6 (MAP2K6, P52564); High affinity immunoglobulin epsilon receptor subunit beta (MS4A2, Q01362); Ig epsilon chain C region (IGHE, P01854); Granulocyte-macrophage colony-stimulating factor (CSF2, P04141); Dual specificity mitogen-activated protein kinase kinase 1 (MAP2K1, Q02750); Interleukin-4 (IL4, P05112); Interleukin-13 (IL13, P35225); GRB2-associated-binding protein 2 (GAB2, Q9UQC2); Lymphocyte cytosolic protein 2 (LCP2, Q13094); High affinity immunoglobulin epsilon receptor subunit gamma (FCER1G, P30273); Tyrosine-protein kinase Lyn (LYN, P07948); Cytosolic phospholipase A2 (PLA2G4A, P47712); Interleukin-3 (IL3, P08700); Mitogen-activated protein kinase 14 (MAPK14, Q16539); Tumor necrosis factor (TNF, P01375); RAF proto-oncogene serine/threonine-protein kinase (RAF1, P04049); Guanine nucleotide exchange factor VAV3 (VAV3, Q9UKW4); Mitogen-activated protein kinase 8 (MAPK8, P45983); Linker for activation of T-cells family member 1 (LAT, O43561); Dual specificity mitogen-activated protein kinase kinase 3 (MAP2K3, P46734)

## Metabolites
Arachidonic acid; Calcium; Heparin; Histamine; Inositol 1,4,5-trisphosphate; Leukotriene C4; Leukotriene D4; Leukotriene E4; Mono- and diglycerides; Phosphatidylinositol-3,4,5-trisphosphate; Prostaglandin D2

## Reactions
1. High affinity immunoglobulin epsilon receptor (FCER1A, MS4A2, FCER1G) + Tyrosine-protein kinase Lyn (LYN) => Tyrosine-protein kinase Fyn (FYN) + Tyrosine-protein kinase BTK (BTK); spontaneous; in Cytosol
2. Tyrosine-protein kinase Fyn (FYN) => GRB2-associated-binding protein 2 (GAB2); spontaneous; in Cytosol
3. GRB2-associated-binding protein 2 (GAB2) => Phosphatidylinositol 3-kinase (PIK3R1, PIK3CA); spontaneous; in Cytosol
4. Phosphatidylinositol 3-kinase (PIK3R1, PIK3CA) => [Pyruvate dehydrogenase [lipoamide]] kinase isozyme 1, mitochondrial (PDK1) + Ras-related C3 botulinum toxin substrate 1 (RAC1) + 1-phosphatidylinositol 4,5-bisphosphate phosphodiesterase gamma-1 (PLCG1); spontaneous; in Cytosol
5. 1-phosphatidylinositol 4,5-bisphosphate phosphodiesterase gamma-1 (PLCG1) => Mono- and diglycerides + Inositol 1,4,5-trisphosphate; spontaneous; in Cytosol
6. Mono- and diglycerides => Protein kinase C alpha type (PRKCA); spontaneous; in Cytosol
7. [Pyruvate dehydrogenase [lipoamide]] kinase isozyme 1, mitochondrial (PDK1) => RAC-alpha serine/threonine-protein kinase (AKT1); spontaneous; in Cytosol
8. Ras-related C3 botulinum toxin substrate 1 (RAC1) => Dual specificity mitogen-activated protein kinase kinase 4 (MAP2K4) + Dual specificity mitogen-activated protein kinase kinase 6 (MAP2K6) + Dual specificity mitogen-activated protein kinase kinase 7 (MAP2K7) + Dual specificity mitogen-activated protein kinase kinase 3 (MAP2K3); spontaneous; in Cytosol
9. Dual specificity mitogen-activated protein kinase kinase 4 (MAP2K4) + Dual specificity mitogen-activated protein kinase kinase 7 (MAP2K7) => Mitogen-activated protein kinase 8 (MAPK8); spontaneous; in Cytosol
10. Dual specificity mitogen-activated protein kinase kinase 6 (MAP2K6) + Dual specificity mitogen-activated protein kinase kinase 3 (MAP2K3) => Mitogen-activated protein kinase 14 (MAPK14); spontaneous; in Cytosol
11. Phosphatidylinositol-3,4,5-trisphosphate + Tyrosine-protein kinase BTK (BTK) => Phosphatidylinositol-3,4,5-trisphosphate + 1-phosphatidylinositol 4,5-bisphosphate phosphodiesterase gamma-1 (PLCG1); spontaneous; in Cytosol
12. Tyrosine-protein kinase SYK (SYK) + High affinity immunoglobulin epsilon receptor (FCER1A, MS4A2, FCER1G) => Phosphatidylinositol 3-kinase (PIK3R1, PIK3CA) + Lymphocyte cytosolic protein 2 (LCP2) + Linker for activation of T-cells family member 1 (LAT) + GRB2-associated-binding protein 2 (GAB2) + 1-phosphatidylinositol 4,5-bisphosphate phosphodiesterase gamma-1 (PLCG1) + Guanine nucleotide exchange factor VAV3 (VAV3); spontaneous; in Cytosol
13. Guanine nucleotide exchange factor VAV3 (VAV3) => Ras-related C3 botulinum toxin substrate 1 (RAC1); spontaneous; in Cytosol
14. Lymphocyte cytosolic protein 2 (LCP2) => Guanine nucleotide exchange factor VAV3 (VAV3) + 1-phosphatidylinositol 4,5-bisphosphate phosphodiesterase gamma-1 (PLCG1); spontaneous; in Cytosol
15. Linker for activation of T-cells family member 1 (LAT) => Growth factor receptor-bound protein 2 (GRB2); spontaneous; in Cytosol
16. Growth factor receptor-bound protein 2 (GRB2) => Son of sevenless homolog 1 (SOS1); spontaneous; in Cytosol
17. Son of sevenless homolog 1 (SOS1) => GTPase NRas (NRAS) + GTPase KRas (KRAS) + GTPase HRas (HRAS); spontaneous; in Cytosol
18. GTPase NRas (NRAS) + GTPase HRas (HRAS) + GTPase KRas (KRAS) => RAF proto-oncogene serine/threonine-protein kinase (RAF1); spontaneous; in Cytosol
19. RAF proto-oncogene serine/threonine-protein kinase (RAF1) => Dual specificity mitogen-activated protein kinase kinase (MAP2K1, MAP2K2); spontaneous; in Cytosol
20. Dual specificity mitogen-activated protein kinase kinase (MAP2K1, MAP2K2) => Mitogen-activated protein kinase 1 (MAPK1); spontaneous; in Cytosol
21. Mitogen-activated protein kinase 1 (MAPK1) => Cytosolic phospholipase A2 (PLA2G4A); spontaneous; in Cytosol
22. Cytosolic phospholipase A2 (PLA2G4A) => Arachidonic acid; spontaneous; in Cytosol

## Regulation
Inhibition (-): Phosphatidylinositol-3,4,5-trisphosphate [Cytosol]; Phosphatidylinositol 3,4,5-trisphosphate 5-phosphatase 1 (INPP5D) [Cytosol]; Phosphatidylinositol 3,4,5-trisphosphate 5-phosphatase 1 inhibition of Phosphatidylinositol-3,4,5-trisphosphate
Activation (+): High affinity immunoglobulin epsilon receptor (FCER1A, FCER1G, MS4A2) [Cell Membrane]; Immunoglobulin E (IGHE) [Extracellular Space]; Immunoglobulin Activation

## Linked pathways
Immunoglobulin Activation; Generation of eicosanoids via Prostaglandin D2, Arachidonic acid, Leukotriene D4, Leukotriene C4, Leukotriene E4; Degranulation via Histamine, Calcium, Heparin, Protein kinase C alpha type; Phosphatidylinositol signaling system via 1-phosphatidylinositol 4,5-bisphosphate phosphodiesterase gamma-1; MAPK signaling pathway via Dual specificity mitogen-activated protein kinase kinase; Phosphatidylinositol 3,4,5-trisphosphate 5-phosphatase 1 inhibition of Phosphatidylinositol-3,4,5-trisphosphate; Cytokine gene transcription via Interleukin-13, Mitogen-activated protein kinase 8, Interleukin-4, Interleukin-3, Mitogen-activated protein kinase 1, Tumor necrosis factor, Granulocyte-macrophage colony-stimulating factor, Protein kinase C alpha type, RAC-alpha serine/threonine-protein kinase, Mitogen-activated protein kinase 14, Interleukin-5; Arachidonic Acid Metabolism (SMP0000075) via Arachidonic acid

## References
PMID 9354811, PMID 11792124, PMID 16107760, PMID 2967464, PMID 2964640, PMID 15489334, PMID 7927535, PMID 8380905, PMID 8090769, PMID 9207119, PMID 3099169, PMID 3526330, PMID 7513161, PMID 8163536